# all-trans-retinyl ester acylhydrolase, 11-cis-retinol forming
KEGG reaction R08388

## Equation
Retinyl ester + H2O <=> 11-cis-Retinol + Fatty acid

## Compounds
- H2O (C00001, H2O)
- Fatty acid (C00162, CHO2R)
- 11-cis-Retinol (C00899, C20H30O)
- Retinyl ester (C02075, C21H29O2R)

## Substrate-product pairs
- Fatty acid / Retinyl ester (RC00020)
- 11-cis-Retinol / Retinyl ester (RC02187)

## Pathways
- Retinol metabolism (map00830)
- Metabolic pathways (map01100)

## Enzymes
- 5.2.1.8 peptidylprolyl isomerase (EC 3.1.1.64)

## Orthologs
- retinoid isomerohydrolase / lutein isomerase (RPE65, K11158): human RPE65

## Comment
- all-trans-retinyl ester isomerohydrolase

## Cross-references
- RHEA: 31774
